NAD(P)H quinone oxidoreductase (PA1204); also called yieF

Organism: Pseudomonas aeruginosa PAO1
Location: Cytoplasmic
Specific function: oxidoreductase activity, oxidoreductase activity, acting on NAD(P)H, quinone or similar compound as acceptor, NAD(P)H dehydrogenase (quinone) activity

Gene Ontology
Function: oxidoreductase activity; oxidoreductase activity, acting on NAD(P)H, quinone or similar compound as acceptor; NAD(P)H dehydrogenase (quinone) activity